Text mining of the figure suggests these Homo sapiens genes: MFAP1, GCG, ATG5, ATG7, XBP1, IRGM, ATG16L1, IFNA1, TNF, CGA, TFF1

Caption: Autophagy is involved in the regulation of the normal function of the intestinal mucosa and the pathogenesis of enteritis. The intestinal mucosa is a defense system consisting of intestinal epithelial cells, mucus layer, immune cells, microbial population, and endocrine cells. In the early stage of hypoxia, protective autophagy is activated in intestinal epithelial cells; in the late stage of hypoxia, mitophagy is activated and results in apoptosis. Endocrine cells and autophagy are mutually regulated, 5-HT inhibits autophagy, and GLP2 activates the mTORC1 signaling pathway to activate autophagy. Under the stimulation of IFN-γ and TNF-α, autophagy is activated, and the number of CgA+ EE cells increases, resulting in enteritis. ATG5 or ATG7 activates autophagy and is involved in maintaining the survival and function of Paneth cells
Paper: Autophagy and the Immune Response. Bing Cui, et al. Autophagy: Biology and Diseases. 2019;1206:595-634. PMC7120363, Fig. 27.2
Pathway figure: Autophagy is involved in the regulation of the normal function of the intestinal mucosa and the pathogenesis of enteritis
